Caption: Synthetic pathway to the precursors 2–4.
Paper: Synthesis and In Silico Docking Study towards M-Pro of Novel Heterocyclic Compounds Derived from Pyrazolopyrimidinone as Putative SARS-CoV-2 Inhibitors. Mabrouk Horchani, et al. Molecules. 2022 Aug;27(16):5303. PMC9416631, SF1
Pathway figure: Synthesis and In Silico Docking Study towards M-Pro of Novel Heterocyclic Compounds Derived from Pyrazolopyrimidinone as Putative SARS-CoV-2 Inhibitors
